thyroxine 5-deiodinase
Rhea reaction RHEA:18897

Enzyme classification: EC 1.21.99.3, thyroxine 5-deiodinase
Equation: 3,3',5'-triiodo-L-thyronine + iodide + A + H(+) = L-thyroxine + AH2
Left side:
- 3,3',5'-triiodo-L-thyronine [3,3',5'-triiodo-L-thyronine zwitterion]: CHEBI:57261; formula C15H12I3NO4, charge 0; SMILES [NH3+][C@@H](Cc1ccc(Oc2cc(I)c(O)c(I)c2)c(I)c1)C(=O)[O-]
- iodide: CHEBI:16382; formula I, charge -1; SMILES [I-]
- A [hydrogen acceptor]: CHEBI:13193; formula R, charge 0; SMILES *
- H(+) [hydron]: CHEBI:15378; formula H, charge 1; SMILES [H+]
Right side:
- L-thyroxine [L-thyroxine zwitterion]: CHEBI:58448; formula C15H11I4NO4, charge 0; SMILES [NH3+][C@@H](Cc1cc(I)c(Oc2cc(I)c(O)c(I)c2)c(I)c1)C(=O)[O-]
- AH2 [hydrogen donor]: CHEBI:17499; formula H2R, charge 0; SMILES [H]*[H]
Reaction SMILES (left to right): [NH3+][C@@H](CC1=CC(I)=C(OC2=CC(I)=C(O)C(I)=C2)C=C1)C(=O)[O-].[I-].*.[H+]>>[NH3+][C@@H](CC1=CC(I)=C(OC2=CC(I)=C(O)C(I)=C2)C(I)=C1)C(=O)[O-].[H]*[H]
Status: approved, chemically balanced.
Gene Ontology function: GO:0033798 thyroxine 5-deiodinase activity
Cross-references: MetaCyc 1.97.1.11-RXN; KEGG R07230

Enzymes curated in Swiss-Prot (20 proteins, 14 organisms):
- Gallus gallus (Chicken): DIO1, Type I iodothyronine deiodinase (O42411; physiological direction right-to-left; by similarity); DIO3, Thyroxine 5-deiodinase (O42412; physiological direction right-to-left; experimental; PMID:9389494)
- Homo sapiens (Human): DIO1, Type I iodothyronine deiodinase (P49895; physiological direction right-to-left; experimental; PMID:32718224); DIO3, Thyroxine 5-deiodinase (P55073; physiological direction right-to-left; experimental; PMID:12746313)
- Mus musculus (Mouse): Dio1, Type I iodothyronine deiodinase (Q61153; physiological direction right-to-left; experimental; PMID:32718224); Dio3, Thyroxine 5-deiodinase (Q91ZI8; physiological direction right-to-left; by similarity)
- Oryctolagus cuniculus (Rabbit): DIO1, Type I iodothyronine deiodinase (A4GT88; physiological direction right-to-left; experimental; PMID:18466079)
- Xenopus laevis (African clawed frog): dio3, Thyroxine 5-deiodinase (P49899; physiological direction right-to-left; by similarity); dio1, Type I iodothyronine deiodinase (Q2QEI3; physiological direction right-to-left; experimental; PMID:16601143)
- Aquarana catesbeiana (American bullfrog) (Rana catesbeiana): dio3, Thyroxine 5-deiodinase (P49898; physiological direction right-to-left; by similarity)
- Bos taurus (Bovine): DIO3, Thyroxine 5-deiodinase (Q5I3B1; physiological direction right-to-left; by similarity)
- Canis lupus familiaris (Dog) (Canis familiaris): DIO1, Type I iodothyronine deiodinase (P49894; physiological direction right-to-left; by similarity)
- Felis catus (Cat) (Felis silvestris catus): DIO1, Type I iodothyronine deiodinase (Q6V915; physiological direction right-to-left; by similarity)
- Ovis aries (Sheep): DIO3, Thyroxine 5-deiodinase (Q6DN07; physiological direction right-to-left; by similarity)
- Rattus norvegicus (Rat): Dio1, Type I iodothyronine deiodinase (P24389; physiological direction right-to-left; by similarity); Dio3, Thyroxine 5-deiodinase (P49897; physiological direction right-to-left; by similarity)
- Sparus aurata (Gilthead sea bream): dio3, Thyroxine 5-deiodinase (A7YD35; physiological direction right-to-left; by similarity)
- Suncus murinus (Asian house shrew) (Musk shrew): DIO1, Type I iodothyronine deiodinase (Q95N00; physiological direction right-to-left; by similarity)
- Sus scrofa (Pig): DIO3, Thyroxine 5-deiodinase (Q6QN11; physiological direction right-to-left; by similarity); DIO1, Type I iodothyronine deiodinase (Q6QN13; physiological direction right-to-left; by similarity)

Literature: PMID:7053997, PMID:16131322, PMID:22825922, PMID:11898402, PMID:7350162, PMID:18821722, PMID:12746313
